# Calcium ascorbate (USP)
KEGG drug D02293

Properties
  Formula: (C6H7O6)2. 2H2O. Ca
  Exact mass: 426.0322
  Mol weight: 426.34

Efficacy
  Supplement (vitamin C)

Classification
  Anatomical Therapeutic Chemical (ATC) classification > A ALIMENTARY TRACT AND METABOLISM > A11 VITAMINS > A11G ASCORBIC ACID (VITAMIN C), INCL. COMBINATIONS > A11GB Ascorbic acid (vitamin C), combinations > A11GB01 Ascorbic acid (vit C) and calcium
  Classification of Japanese OTC drugs > Nourishing tonics and health supplements > 38 Vitamin C based drugs
  Classification of Japanese OTC drugs > Nourishing tonics and health supplements > 45 Protein and amino acid based drugs
  Risk category of Japanese OTC drugs > Third-class OTC drugs > Inorganic and organic chemicals > Ascorbic acid

Comment
  ATC code: A11GB01
  Chemical structure group: DG00126
  Product (DG00126): D00018<JP/US>

Cross-references
  CAS: 5743-28-2
  PubChem: 7849352
  LigandBox: D02293
  J-GLOBAL: J203.669J
